Pathway figure: Nanomaterials modulating TAM polarization for the treatment of HCC via the STAT signaling pathway
Paper: Nanomaterials modulate tumor-associated macrophages for the treatment of digestive system tumors☆. Hao Li, et al. Bioact Mater. 2024 Jun;36(NA). PMC10965438, F6
Candidate Homo sapiens genes, from OCR of the figure and alias matching: STAT3, CD163, CD86, STAT1, CD80, STAT6

Caption: Nanomaterials modulating TAM polarization for the treatment of HCC via the STAT signaling pathway.(1) IL-12 and DOX in TNPs inhibit STAT3, thereby inhibiting M2 TAM polarization. DOX in TNPs promoted apoptosis in HCC cells. (2) CNs promote STAT1 and inhibit STAT6, thereby promoting TAM polarization to the M1-type. (3) Man@pSiNPs-erastin targets M2 type TAMs through the MR and released erastin. Erastin inhibits xCT, thereby weakening STAT6 and reducing TAM polarization to the M2-type. In addition, the inhibition of xCT can promote TAM ferroptosis, thereby inhibiting PD-L1 expression. TAMs, Tumor-associated macrophages; HCC, Hepatocellular carcinoma; STAT, Signal transducer of activators of transcription; TNPs, Therapeutic nanoparticles; IL-12, Interleukin-12; DOX, Doxorubicin; CNs, chitosan-based nanoparticles; Man@pSiNPs-erastin, Mannose encapsulated to functionalized porous silicon nanoparticles-erastin; MR, Mannose receptor; xCT, Cysteine/glutamate transporter; PD-L1, Programmed cell death-ligand 1
